Automatic matches of the figure's words to Homo sapiens gene names (unchecked): STAT4, HLA-DMB, PITX2, HLA-DPB1, S100A11, LGALS12

Caption: Network pathway analysis of differentially expressed genes in different subgroups of patients and controls. (a) Untreated patients with generalized form of disease compared with controls; (b) untreated patients with generalized form of disease compared with treated patients; (c) untreated patients with generalized form of disease compared with patients with the localized form of the disease. Genes and gene products are represented as individual nodes whose shapes represent the functional class of the gene products.
Paper: Genome-wide gene expression profiling reveals unsuspected molecular alterations in pemphigus foliaceus. Danielle Malheiros, et al. Immunology. 2014 Nov;143(3):381-395. PMC4212952, F4
Pathway figure: Network pathway analysis of differentially expressed genes in different subgroups of patients and controls
